Reaction: 2 H(+) + 2 Reduced-ferredoxins + O-(S-hexadecanoylpantetheine-4'-phosphoryl)-L-serine residue + O2 = 2 Oxidized-ferredoxins + O-(S-6Z-hexadecenoylpantetheine-4'-phosphoryl)-L-serine residue + 2 H2O
Mass and charge balanced.
Compounds:
- H(+) (MNXM1; mnx:PROTON), H, charge 1, SMILES [H+]
- Reduced-ferredoxins (MNXM681091; seedM:cpd28082), Fe2S2*8, charge 5, SMILES [*][*][Fe+2]1([*][*])S[Fe+3]([*][*])([*][*])S1
- O-(S-hexadecanoylpantetheine-4'-phosphoryl)-L-serine residue (MNXM728537; chebi:78483), C30H55N3O9PS*2, charge -1, SMILES [*]N[C@@H](COP(=O)([O-])OCC(C)(C)[C@@H](O)C(=O)NCCC(=O)NCCSC(=O)CCCCCCCCCCCCCCC)C([*])=O
- O2 (MNXM735438; chebi:15379), O2, charge 0, SMILES O=O
- Oxidized-ferredoxins (MNXM588581; seedM:cpd27757), Fe2S2*8, charge 6, SMILES [*][*][Fe+3]1([*][*])S[Fe+3]([*][*])([*][*])S1
- O-(S-6Z-hexadecenoylpantetheine-4'-phosphoryl)-L-serine residue (MNXM729003; chebi:86110), C30H53N3O9PS*2, charge -1, SMILES [*]N[C@@H](COP(=O)([O-])OCC(C)(C)[C@@H](O)C(=O)NCCC(=O)NCCSC(=O)CCCC/C=C\CCCCCCCCC)C([*])=O
- H2O (WATER; mnx:WATER), H2O, charge 0, SMILES [H]O[H]

The same reaction in each source database:
- ModelSEED: O2 + H+ + Palmitoyl-ACP + 2 Reduced-ferredoxins = 2 H2O + Delta6-hexadecenoyl-ACPs + 2 Oxidized-ferredoxins

Names: acyl-[acyl-carrier-protein] 6-desaturase
EC numbers: 1.14.19.26 (acyl-[acyl-carrier-protein] 6-desaturase)
Source identifiers: ModelSEED rxn40632
MetaNetX MNXR183586
